Text mining of the figure suggests these Homo sapiens genes: RASGRP1, PDPK1, ILK, MDM2

Caption: PPARβ/δ promotes HRAS-induced senescence by potentiating p-ERK and repressing p-AKT. HRAS-induced senescence is promoted by RAF/MEK/ERK pathway and inhibited by the PI3K/AKT pathway. The end result is increased expression of proteins that mediate senescence including p16, p21, p27 and p53. PPARβ/δ promotes senescence by inhibiting the PI3K/AKT pathway allowing for increased RAF/MEK/ERK activity. This is mediated by PPARβ/δ-dependent modulation of RASGRP1, PDPK1 and ILK expression.
Paper: PPARβ/δ promotes HRAS-induced senescence and tumor suppression by potentiating p-ERK and repressing p-AKT signaling. Bokai Zhu, et al. Oncogene. 2014 Nov 13;33(46):5348-5359. PMC4017002, F8
Pathway figure: PPARB/D promotes HRAS-induced senescence by potentiating p-ERK and repressing p-AKT
